MNXR136460: rbs_194

Reaction: BglP-EIIA (MNXM6191) + BglP-EIIBC-phosphate (MNXM8343) = BglP-EIIA-phosphate (MNXM6192) + BglP-EIIBC (MNXM8342)
Not balanced or not checked.
Compounds:
- BglP-EIIA (MNXM6191; seedM:cpd16152)
- BglP-EIIBC-phosphate (MNXM8343; seedM:cpd16148)
- BglP-EIIA-phosphate (MNXM6192; seedM:cpd16154)
- BglP-EIIBC (MNXM8342; seedM:cpd16149)

The same reaction in each source database:
- ModelSEED rxn11073 (rbs_194): BglP-EIIBC + BglP-EIIA-phosphate = BglP-EIIBC-phosphate + BglP-EIIA
